Automatic matches of the figure's words to Homo sapiens gene names (unchecked): SOCS3, STAT3, AIR, CCL2, CXCL1

Caption: The left side depicts IL-10 signaling in a macrophage activated by the TLR pathway (or other similar inflammatory stimuli). Socs3 expression is strongly induced by IL-10, along with the Stat3-dependent genes whose products regulate the anti-inflammatory signaling system (‘anti-inflammatory response’ AIR gene) illustrated as inhibiting the expression at the transcriptional level of classic pro-inflammatory genes. On the right side is shown IL-6 signaling via gp130, which also activates Socs3 and other genes. Unlike the IL-10R, the IL-6R cannot activate the expression of the AIR gene(s) unless Socs3 is absent. Thus, IL-6 and IL-10 (and any other receptors that activate Socs3 expression in macrophages) enforce the inability of the IL-6R to produce the anti-inflammatory response. Note that Socs3 (or any other Socs protein) does not inhibit the IL-10R.
Paper: Cytokine signaling modules in inflammatory responses. John J. O’Shea, et al. Immunity. ;28(4):477-487. PMC2782488, Figure 3
Pathway figure: Cytokine signaling modules in inflammatory responses
